Text mining of the figure suggests these Homo sapiens genes: RCAN1, CREB1, ETV2, GATA2

Caption: Regulatory feedback mechanisms govern Etv2 expression. This schematic highlights the Vegf/Flk1 signaling pathway that induces a p38MAPK-Creb1-Etv2 network and a Cn-Nfat-Etv2 network. This calcineurin (Cn)-Nuclear factor of activated T cells (Nfat) is further modulated by Regulator of Calcineurin 1 (Rcan1). Etv2 interacts with Gata2 to co-activate gene expression including Flt1. Flt1 competes with Flk1 for Vegf and functions to repress the Vegf/Flk1 pathway and extinguish Etv2 expression.
Paper: Etv2 IS A MASTER REGULATOR OF HEMATOENDOTHELIAL LINEAGES. DANIEL J. GARRY. Trans Am Clin Climatol Assoc. 2016;127:212-223. PMC5216469, F3
Pathway figure: Regulatory feedback mechanisms govern Etv2 expression
